Gene cluster studied by experiment.
Organism: Bacteroides thetaiotaomicron
Genome: AE015928.1, 3611934-3629267
Loci: BT_2892-BT_2899
Evidence: microarray
PMID: 16968696

Genes in order:

BT_2892, 1-1713 (-): CAZyme, GH93
BT_2893, 1791-3665 (-): SusD homolog
BT_2894, 3674-6730 (-): transporter, TC 1.B.14.6.1
BT_2895, 6799-7791 (-): CAZyme, GH43_31
BT_2896, 7837-9195 (-): NHL repeat protein
BT_2897, 9681-13661 (-): transcription factor, HTH_AraC,HTH_AraC,DBD-SUPERFAMILY + 0036286,DBD-SUPERFAMILY + 0035607
BT_2898, 14296-15279 (-): CAZyme, GH43_31
BT_2899, 15301-17334 (-): CAZyme, GH182

Name of this entry: human milk oligosaccharide degradation locus of Bacteroides thetaiotaomicron (PUL0354).